ICAM5: pathway-derived functional interactions
Reactome functional interaction network. Organism: Homo sapiens.

ICAM5 is functionally linked, without direction, to [same complex, shared input] ITGAL, ITGB2.